One subsystem of iECP_1309, a genome-scale metabolic model of Escherichia coli 536: 4 reactions and 4 genes.

1. Glyoxalate carboligase, EC 4.1.1.47
   2 Glyoxylate + H+ -> 2-Hydroxy-3-oxopropanoate + CO2  (cytosol)
   Genes: ECP_0568

2. Glycerate kinase, EC 2.7.1.31
   ATP + (R)-Glycerate -> 3-Phospho-D-glycerate + ADP + H+  (cytosol)
   Genes: ECP_0574

3. Glycolate dehydrogenase (NAD), EC 1.1.1.79, 1.1.1.26, 1.1.1.29
   Glyoxylate + H+ + NADH -> Glycolate + NAD+  (cytosol)
   Genes: ECP_3656 or ECP_1025

4. Glycolate dehydrogenase (NADP), EC 1.1.1.79
   Glyoxylate + H+ + NADPH -> Glycolate + NADP+  (cytosol)
   Genes: ECP_1025 or ECP_3656

Genes: ECP_0568, ECP_0574, ECP_3656, ECP_1025

Subsystem: Glyoxylate Metabolism